LPS core biosynthesis in Bordetella parapertussis (strain 12822 / ATCC BAA-587 / NCTC 13253)

Class: Bacterial outer membrane biogenesis

Member: ADP-L-glycero-D-manno-heptose-6-epimerase, gene hldD (BPP3123), UniProt Q7W609, EC 5.1.3.20
  ADP-D-glycero-beta-D-manno-heptose = ADP-L-glycero-beta-D-manno-heptose [RHEA:17577]
  Cofactors: NADP(+)
